Organism: Homo sapiens
Source: TRRUST v2
Content: regulatory links found by sentence-based text mining and checked by hand

Activated targets (3):
- SPRR1B (small proline rich protein 1B): PMID 12682075
- SPRR2A (small proline rich protein 2A): PMID 10773884
- TIMP3 (TIMP metallopeptidase inhibitor 3): PMID 12407165

Repressed targets (2):
- KRT4 (keratin 4): PMID 10773884
- MMP9 (matrix metallopeptidase 9): PMID 18302674

Targets, direction not stated (4):
- CLDN7 (claudin 7): PMID 17060315
- PTGS2 (prostaglandin-endoperoxide synthase 2): PMID 15794755
- SPRR1A (small proline rich protein 1A): PMID 9733767
- SPRR3 (small proline rich protein 3): PMID 9889002

Transcription factor: ELF3 (E74 like ETS transcription factor 3)
